Caption: . Possible Pathway for the Synthesis of Aryl Iodides.
Paper: Synthesis of Aryl Iodides from Arylhydrazines and Iodine. Chun-ping Dong, et al. ACS Omega. 2018 Aug 31;3(8):9814-9821. PMC6645010, SF3
Pathway figure: Synthesis of Aryl Iodides from Arylhydrazines and Iodine
